Organism: Homo sapiens

Regulation collected from pathway and interaction resources:
RBPJ (Recombining binding protein suppressor of hairless) activates [this gene product] [CancerCellMap, Cui2007, HPRD, NetPath, SIGNOR, SPIKE, SignaLink3, Wang; PMID 9874765, 19165418, 23331499]
Signalling regulators without a cited paper, each activates [this gene product]: KAT7 [Cui2007, Wang]
FOXP3 (Forkhead box protein P3) regulates transcription of [this gene product] [HTRIdb; PMID 20554955]
Binding partners, no direction known: HAT1 [Cui2007, Wang]; HDAC1 [SPIKE, Wang; PMID 9874765]; HDAC2 [CancerCellMap, Cui2007, HPRD, NetPath, SPIKE, Wang; PMID 9874765]; NCOR2 [HPRD, Wang; PMID 11509665]; RP9 [HINT, Lit-BM-17; PMID 15652350, 33961781]; SAP30 [CancerCellMap, Cui2007, HINT, HPRD, NetPath, SPIKE, Wang; PMID 9874765, 11000236]; SNW1 [HPRD, Lit-BM-17; PMID 10644367]; SRSF1 [Lit-BM-17, SPIKE; PMID 15652350]; SRSF2 [HINT, HPRD, Lit-BM-17; PMID 15652350, 3031469]; U2AF1 [Lit-BM-17, SPIKE; PMID 15652350]

Intercellular roles and location: intracellular
NetPath pathways: Notch
SignaLink pathways: Notch

Target: CIR1
Identifier: Q86X95
Protein name: Corepressor of RBPJ and splicing regulator